Pathway figure: [1] Glycolysis, [2] tricarboxylic acid (TCA) cycle and oxidative phosphorylation, [3] fatty acid oxidation, [4] pentose phosphate pathway, [5] ornithine cycle, and [6] glutamine metabolism
Paper: Similarities in the Metabolic Reprogramming of Immune System and Endothelium. Chu-Yik Tang, et al. Front Immunol. 2017;8:837. PMC5519526, F2

Caption: [1] Glycolysis, [2] tricarboxylic acid (TCA) cycle and oxidative phosphorylation, [3] fatty acid oxidation, [4] pentose phosphate pathway, [5] ornithine cycle, and [6] glutamine metabolism. This figure shows the main metabolic pathways in relation with nitric oxide (NO), hypoxia-inducible factor (HIF), and adenosine monophosphate-activated protein kinase (AMPK). NO is produced by NOS with l-arginine as the substrate while succinate, the intermediate of the TCA cycle stabilizes and activates HIF. Adenosine triphosphates (ATPs) are hydrolyzed to adenosine diphosphate (ADP), while some are converted to adenosine monophosphate (AMP) via adenylyl cyclase. The increase in AMP/ADP:ATP ratio as well as other extracellular metabolic stressors activate AMPK. The effect of these mediators on metabolic reprogramming is listed in Table . PFKFB3 converts fructose-6-phosphate to fructose-2,6-bisphosphate, which in turn activates phosphofructokinase-1 and promotes the rate of glycolysis. Citrate metabolism produces acetyl-CoA, which is converted to malonyl-CoAs for fatty acid synthesis. Arachidonic acid and its derived inflammatory prostaglandins are produced from the same pathway. Arginase regulates the ornithine cycle, which is involved in the production of polyamines, a prominent feature of metabolism in M2 macrophages.
